# 8,11,14-Eicosatrienoyl-CoA + H2O <=> CoA + Dihomo-gamma-linolenate
KEGG reaction R08182

Equation
8,11,14-Eicosatrienoyl-CoA + H2O <=> CoA + Dihomo-gamma-linolenate

Compounds
- H2O (C00001, H2O)
- CoA (C00010, C21H36N7O16P3S)
- Dihomo-gamma-linolenate (C03242, C20H34O2)
- 8,11,14-Eicosatrienoyl-CoA (C03595, C41H68N7O17P3S)

Substrate-product pairs
- CoA / 8,11,14-Eicosatrienoyl-CoA (RC00004)
- Dihomo-gamma-linolenate / 8,11,14-Eicosatrienoyl-CoA (RC00014)

Pathways
- Biosynthesis of unsaturated fatty acids (map01040)

Enzymes
- palmitoyl-CoA hydrolase (EC 3.1.2.2)

Orthologs
- acyl-coenzyme A thioesterase 1/2/4 (ACOT1_2_4, K01068): human ACOT2, ACOT7, ACOT4, ACOT1; budding yeast TES1; Arabidopsis AT1G01710, AT4G00520
